MNXR193564: reaction in the MetaNetX namespace

Reaction: UDP-N-acetyl-alpha-D-galactosamine (MNXM1100890) + beta-D-Man-(1->4)-beta-D-Glc-(1->3)-alpha-D-GalNAc-PP-Und (MNXM1132641) = UDP (MNXM1102128) + alpha-D-GalNAc-(1->3)-beta-D-Man-(1->4)-beta-D-Glc-(1->3)-alpha-D-GalNAc-PP-Und (MNXM1132642) + H(+) (MNXM1)
Mass and charge balanced.
Compounds:
- UDP-N-acetyl-alpha-D-galactosamine (MNXM1100890; chebi:67138), C17H25N3O17P2, charge -2, SMILES CC(=O)N[C@H]1[C@@H](OP(=O)([O-])OP(=O)([O-])OC[C@H]2O[C@@H](N3C=CC(=O)NC3=O)[C@H](O)[C@@H]2O)O[C@H](CO)[C@H](O)[C@@H]1O
- beta-D-Man-(1->4)-beta-D-Glc-(1->3)-alpha-D-GalNAc-PP-Und (MNXM1132641; metacycM:CPD-23924), C75H123NO22P2, charge -2, SMILES CC(=O)N[C@H]1[C@@H](OP(=O)([O-])OP(=O)([O-])OC/C=C(/C)CC/C=C(/C)CC/C=C(/C)CC/C=C(/C)CC/C=C(/C)CC/C=C(/C)CC/C=C(/C)CC/C=C(/C)CC/C=C(\C)CC/C=C(\C)CCC=C(C)C)O[C@H](CO)[C@H](O)[C@@H]1O[C@@H]1O[C@H](CO)[C@@H](O[C@@H]2O[C@H](CO)[C@@H](O)[C@H](O)[C@@H]2O)[C@H](O)[C@H]1O
- UDP (MNXM1102128; chebi:58223), C9H11N2O12P2, charge -3, SMILES O=C1C=CN([C@@H]2O[C@H](COP(=O)([O-])OP(=O)([O-])[O-])[C@@H](O)[C@H]2O)C(=O)N1
- alpha-D-GalNAc-(1->3)-beta-D-Man-(1->4)-beta-D-Glc-(1->3)-alpha-D-GalNAc-PP-Und (MNXM1132642; metacycM:CPD-23925), C83H136N2O27P2, charge -2, SMILES CC(=O)N[C@H]1[C@@H](O[C@@H]2[C@H](O)[C@H](O[C@H]3[C@H](O)[C@@H](O)[C@H](O[C@H]4[C@@H](O)[C@@H](CO)O[C@H](OP(=O)([O-])OP(=O)([O-])OC/C=C(/C)CC/C=C(/C)CC/C=C(/C)CC/C=C(/C)CC/C=C(/C)CC/C=C(/C)CC/C=C(/C)CC/C=C(/C)CC/C=C(\C)CC/C=C(\C)CCC=C(C)C)[C@@H]4NC(C)=O)O[C@@H]3CO)O[C@H](CO)[C@H]2O)O[C@H](CO)[C@H](O)[C@@H]1O
- H(+) (MNXM1; mnx:PROTON), H, charge 1, SMILES [H+]
EC numbers: 2.4.1

The same reaction in each source database:
- MetaCyc RXN-21958: UDP-N-acetyl-alpha-D-galactosamine + beta-D-Man-(1->4)-beta-D-Glc-(1->3)-alpha-D-GalNAc-PP-Und => UDP + alpha-D-GalNAc-(1->3)-beta-D-Man-(1->4)-beta-D-Glc-(1->3)-alpha-D-GalNAc-PP-Und + H+
